Pathway: chondroitin sulfate biosynthesis
Organism: Drosophila melanogaster (Fruit fly)

Class: Glycan metabolism

Member: Xylosyltransferase Oxt, gene Oxt, UniProt Q7KVA1, EC 2.4.2.26
  L-seryl-[protein] + UDP-alpha-D-xylose = 3-O-(beta-D-xylosyl)-L-seryl-[protein] + UDP + H(+) [RHEA:50192] PMID:11929872
  Cofactors: Ca(2+), Mn(2+), Mg(2+)
  Location: Endoplasmic reticulum membrane; Single-pass type II membrane protein. Golgi apparatus membrane; Single-pass type II membrane protein
  Function: Catalyzes the first step in biosynthesis of glycosaminoglycan (PubMed:11929872). Transfers D-xylose from UDP-D-xylose to specific serine residues of the core protein (PubMed:11929872).
